Pathway figure: CC family chemokines directly regulate myoblast responses to skeletal muscle injury
Paper: CC family chemokines directly regulate myoblast responses to skeletal muscle injury. Linda Yahiaoui, et al. J Physiol. 2008 Aug 15;586(Pt 16):3991-4004. PMC2538927, F9
Possible Homo sapiens genes, matched automatically to the figure's text: BRAF, KRAS, MAPK1, NRAS, ARAF, CXCL8, CXCL10, CXCL11, CXCL5, MAPK3, RAF1, CXCL12, CXCL14, PF4, CCL2, CCL4, CCL3, CXCL1, CXCL13, HRAS, CXCL6, MAP2K2, CXCL3, CXCL2, CCR1, PPBP, MAP2K1, CXCL9

Caption: Chemokines can potentially be released from damaged muscle fibres, other resident cell types within the muscle, infiltrating leucocytes or myoblasts themselves. After binding to their receptors (CCR1, CCR2, CCR5) on myoblasts, the chemokines induce phosphorylation of ERK1/2 MAPK through a Gαi and MEK-dependent signalling pathway. This leads to myoblast proliferation and most probably enhanced migration, which is later followed by differentiation and eventual reconstitution of the mature muscle fibre.
